Caption: We generated the drug–metabolic subpathway network (DRSN) based on the drug-affected genes and pathway structure data from KEGG. First, we selected the small molecules which were used as drugs and then found the affected genes for each drug from corresponding expression profiles in CMap. Second, for each drug, we applied the “k-clique” subpathway identification method to identify the statistically significantly enriched subpathways by setting k = 3 and P-value <0.01 to obtain associations between the drugs and metabolic subpathways. Finally, we combined these drug–metabolic subpathway associations to form the DRSN.
Paper: Characterizing the Network of Drugs and Their Affected Metabolic Subpathways. Chunquan Li, et al. PLoS One. 2012;7(10):e47326. PMC3480395, F1
Pathway figure: Characterizing the Network of Drugs and Their Affected Metabolic Subpathways
